Adam24 (MGI:MGI:105984)
GO-CAM causal activity model. Organism: Mus musculus.

Annotated activities:
- Adam24 has integrin binding [sequence similarity: PMID 10395895]
- Adam24 has metallopeptidase activity [sequence similarity: PMID 10395895]
- Adam24 acts causally upstream of or within prevention of polyspermy [mutant phenotype: PMID 19670298]
Other statements:
- Adam24 (located in external side of plasma membrane) [direct assay: PMID 19129510]
- Adam24 (located in sperm head plasma membrane) [direct assay: PMID 19129510]